Sh2d1b2: innate immunity interactions
Curated in InnateDB. Organism: Mus musculus.

- Stat4 interacts with Sh2d1b2 (transcriptional regulation; Sh2d1b2 dna). chromatin immunoprecipitation array, CD4-positive helper T cell, PMID 19710469